Lesiczka2024 - Genome-scale Metabolic Model Midichloria mitochondrii (BioModels MODEL2404170001): Transport reactions (part 1 of 3)
Organism: Candidatus Midichloria mitochondrii
349 reactions and 62 genes.
The model assigns no subsystems; reactions are grouped by the KEGG pathway of their KEGG reaction, so a group may be only a fragment of its pathway.

1. 1,2 diacylglycerol transport via flipping (periplasm to cytoplasm, n-C12:0)
   1,2-Diacyl-sn-glycerol (didodecanoyl, n-C12:0) [periplasm] → 1,2-Diacyl-sn-glycerol (didodecanoyl, n-C12:0) [cytosol]

2. 1,2 diacylglycerol transport via flipping (periplasm to cytoplasm, n-C14:0)
   1,2-Diacyl-sn-glycerol (ditetradecanoyl, n-C14:0) [periplasm] → 1,2-Diacyl-sn-glycerol (ditetradecanoyl, n-C14:0) [cytosol]

3. 1,2 diacylglycerol transport via flipping (periplasm to cytoplasm, n-C14:1)
   1,2-Diacyl-sn-glycerol (ditetradec-7-enoyl, n-C14:1) [periplasm] → 1,2-Diacyl-sn-glycerol (ditetradec-7-enoyl, n-C14:1) [cytosol]

4. 1,2 diacylglycerol transport via flipping (periplasm to cytoplasm, n-C16:0)
   1,2-Diacyl-sn-glycerol (dihexadecanoyl, n-C16:0) [periplasm] → 1,2-Diacyl-sn-glycerol (dihexadecanoyl, n-C16:0) [cytosol]

5. 1,2 diacylglycerol transport via flipping (periplasm to cytoplasm, n-C18:0)
   1,2-Diacyl-sn-glycerol (dioctadecanoyl, n-C18:0) [periplasm] → 1,2-Diacyl-sn-glycerol (dioctadecanoyl, n-C18:0) [cytosol]

6. 1,2 diacylglycerol transport via flipping (periplasm to cytoplasm, n-C18:1)
   1,2-Diacyl-sn-glycerol (dioctadec-11-enoyl, n-C18:1) [periplasm] → 1,2-Diacyl-sn-glycerol (dioctadec-11-enoyl, n-C18:1) [cytosol]

7. 2-Acyl-sn-glycero-3-phosphoethanolamine (n-C14:0) transporter via facilitated diffusion (periplasm)
   2-Acyl-sn-glycero-3-phosphoethanolamine (n-C14:0) [periplasm] → 2-Acyl-sn-glycero-3-phosphoethanolamine (n-C14:0) [cytosol]

8. 2-Acyl-sn-glycero-3-phosphoethanolamine (n-C14:1) transporter via facilitated diffusion (periplasm)
   2-Acyl-sn-glycero-3-phosphoethanolamine (n-C14:1) [periplasm] → 2-Acyl-sn-glycero-3-phosphoethanolamine (n-C14:1) [cytosol]

9. 2-Acyl-sn-glycero-3-phosphoethanolamine (n-C16:0) transporter via facilitated diffusion (periplasm)
   2-Acyl-sn-glycero-3-phosphoethanolamine (n-C16:0) [periplasm] → 2-Acyl-sn-glycero-3-phosphoethanolamine (n-C16:0) [cytosol]

10. 2-Acyl-sn-glycero-3-phosphoethanolamine (n-C18:0) transporter via facilitated diffusion (periplasm)
   2-Acyl-sn-glycero-3-phosphoethanolamine (n-C18:0) [periplasm] → 2-Acyl-sn-glycero-3-phosphoethanolamine (n-C18:0) [cytosol]

11. 2-Acyl-sn-glycero-3-phosphoethanolamine (n-C18:1) transporter via facilitated diffusion (periplasm)
   2-Acyl-sn-glycero-3-phosphoethanolamine (n-C18:1) [periplasm] → 2-Acyl-sn-glycero-3-phosphoethanolamine (n-C18:1) [cytosol]

12. 3-methylbutanoic acid transport via diffusion (extracellular to periplasm)
   3-Methylbutanoic acid [extracellular space] ⇌ 3-Methylbutanoic acid [periplasm]
   Genes: Ir9_Mm_00902

13. Fatty-acid--CoA ligase (isovalerate transport via vectoral Co-A coupling)
   3-Methylbutanoic acid [periplasm] + ATP [cytosol] + CoA [cytosol] + H+ [periplasm] → AMP [cytosol] + H+ [cytosol] + Isovaleryl-CoA [cytosol] + Diphosphate [cytosol]

14. 3OXOADPt LPAREN ex RPAREN
   3-Oxoadipate [extracellular space] ⇌ 3-Oxoadipate [periplasm]

15. 3OXOADPt LPAREN pp RPAREN
   3-Oxoadipate [periplasm] + H+ [periplasm] → 3-Oxoadipate [cytosol] + H+ [cytosol]
   Genes: Ir9_Mm_00043

16. LalaDgluMdap (tripeptide) transport via diffusion (extracellular to periplasm)
   L-alanine-D-glutamate-meso-2,6-diaminoheptanedioate [extracellular space] ⇌ L-alanine-D-glutamate-meso-2,6-diaminoheptanedioate [periplasm]

17. Tripeptide (LalaDgluMdap) transport via ABC system (periplasm)
   L-alanine-D-glutamate-meso-2,6-diaminoheptanedioate [periplasm] + ATP [cytosol] + H2O [cytosol] → L-alanine-D-glutamate-meso-2,6-diaminoheptanedioate [cytosol] + ADP [cytosol] + H+ [cytosol] + Phosphate [cytosol]

18. 4 Aminobenzoate mitochondrial transport via diffusion
   4-Aminobenzoate [cytosol] ⇌ 4-Aminobenzoate [extracellular space]

19. 4-hydroxybenzaldehyde transport via diffusion (extracellular to periplasm)
   4-Hydroxybenzaldehyde [extracellular space] ⇌ 4-Hydroxybenzaldehyde [periplasm]
   Genes: Ir9_Mm_00902

20. 4-hydroxy-benzyl alcohol transport via diffusion (extracellular to periplasm)
   4-Hydroxy-benzyl alcohol [extracellular space] ⇌ 4-Hydroxy-benzyl alcohol [periplasm]
   Genes: Ir9_Mm_00902

21. P-cresol methylhydroxylase / 4-hydroxybenzyl alcohol dehydrogenase(membrane bound, enzyme)
   4-Hydroxy-benzyl alcohol [periplasm] + Menaquinone 8 [cytosol] → 4-Hydroxybenzaldehyde [periplasm] + Menaquinol 8 [cytosol]

22. 4-Hydroxybenzoate transport (extracellular)
   4-Hydroxybenzoate [extracellular space] ⇌ 4-Hydroxybenzoate [periplasm]
   Genes: Ir9_Mm_00902

23. UHBZ1t LPAREN pp RPAREN
   4-Hydroxybenzoate [periplasm] + H+ [periplasm] → 4-Hydroxybenzoate [cytosol] + H+ [cytosol]

24. Trans-4-Hydroxy-L-proline transport (transport mechanism unknown - evidence from biolog data)
   Trans 4 Hydroxy L proline [extracellular space] ⇌ Trans 4 Hydroxy L proline [cytosol]

25. Tetrapeptide (LalaDgluMdapDala) transport via ABC system (periplasm)
   L-alanine-D-glutamate-meso-2,6-diaminoheptanedioate-D-alanine [periplasm] + ATP [cytosol] + H2O [cytosol] → L-alanine-D-glutamate-meso-2,6-diaminoheptanedioate-D-alanine [cytosol] + ADP [cytosol] + H+ [cytosol] + Phosphate [cytosol]

26. Acetaldehyde reversible transport
   Acetaldehyde [extracellular space] ⇌ Acetaldehyde [cytosol]
   Genes: none (spontaneous)

27. Acetaldehyde reversible transport (periplasm)
   Acetaldehyde [periplasm] ⇌ Acetaldehyde [cytosol]
   Genes: none (spontaneous)

28. N-Acetyl-D-glucosamine 1-phosphate transport (transport mechanism unknown - evidence from biolog data)
   N-Acetyl-D-glucosamine 1-phosphate [extracellular space] ⇌ N-Acetyl-D-glucosamine 1-phosphate [cytosol]

29. Acetate transport via diffusion (extracellular to periplasm)
   Acetate [extracellular space] ⇌ Acetate [periplasm]
   Genes: Ir9_Mm_00902

30. Acetate reversible transport via proton symport (periplasm)
   Acetate [periplasm] + H+ [periplasm] → Acetate [cytosol] + H+ [cytosol]

31. Adenosine transport in via proton symport
   Adenosine [extracellular space] + H+ [extracellular space] → Adenosine [cytosol] + H+ [cytosol]
   Genes: Ir9_Mm_00850

32. GlcNAc-anhMurNAc tetrapeptide transport in via proton symport (periplasm)
   N-Acetyl-D-glucosamine(anhydrous)N-Acetylmuramyl-tetrapeptide [periplasm] + H+ [periplasm] → N-Acetyl-D-glucosamine(anhydrous)N-Acetylmuramyl-tetrapeptide [cytosol] + H+ [cytosol]

33. GlcNAc-anhMurNAc transport in via proton symport (periplasm)
   N-Acetyl-D-glucosamine(anhydrous)N-Acetylmuramic acid [periplasm] + H+ [periplasm] → N-Acetyl-D-glucosamine(anhydrous)N-Acetylmuramic acid [cytosol] + H+ [cytosol]

34. 2 oxoglutarate reversible transport via symport
   2-Oxoglutarate [extracellular space] + H+ [extracellular space] → 2-Oxoglutarate [cytosol] + H+ [cytosol]
   Genes: Ir9_Mm_00064

35. L Alaninylhistidine transport via diffusion  extracellular to periplasm
   L alaninylhistidine [extracellular space] ⇌ L alaninylhistidine [periplasm]

36. L Alaninylhistidine  Ala His  transport via ABC system  periplasm
   L alaninylhistidine [periplasm] + ATP [cytosol] + H2O [cytosol] → ADP [cytosol] + L alaninylhistidine [cytosol] + H+ [cytosol] + Phosphate [cytosol]

37. L Alaninylleucine transport via diffusion  extracellular to periplasm
   L alaninylleucine [extracellular space] ⇌ L alaninylleucine [periplasm]

38. L Alaninylleucine  Ala Leu  transport via ABC system  periplasm
   L alaninylleucine [periplasm] + ATP [cytosol] + H2O [cytosol] → ADP [cytosol] + L alaninylleucine [cytosol] + H+ [cytosol] + Phosphate [cytosol]

39. L Alaninylthreonine transport via diffusion  extracellular to periplasm
   L alaninylthreonine [extracellular space] ⇌ L alaninylthreonine [periplasm]

40. L Alaninylthreonine  Ala thr  transport via ABC system  periplasm
   L alaninylthreonine [periplasm] + ATP [cytosol] + H2O [cytosol] → ADP [cytosol] + L alaninylthreonine [cytosol] + H+ [cytosol] + Phosphate [cytosol]

41. L Alaninyltryptophan transport via diffusion  extracellular to periplasm
   L alaninyltryptophan [extracellular space] ⇌ L alaninyltryptophan [periplasm]

42. L Alaninyltryptophan  Ala Trp  transport via ABC system  periplasm
   L alaninyltryptophan [periplasm] + ATP [cytosol] + H2O [cytosol] → ADP [cytosol] + L alaninyltryptophan [cytosol] + H+ [cytosol] + Phosphate [cytosol]

43. L-alanine transport via ABC system
   L-Alanine [extracellular space] + ATP [cytosol] + H2O [cytosol] → ADP [cytosol] + L-Alanine [cytosol] + H+ [cytosol] + Phosphate [cytosol]
   Genes: Ir9_Mm_00841

44. L alanine reversible transport via proton symport
   L-Alanine [extracellular space] + H+ [extracellular space] → L-Alanine [cytosol] + H+ [cytosol]
   Genes: Ir9_Mm_00146

45. Alanine-Sodium symporter
   L-Alanine [extracellular space] + Sodium [extracellular space] → L-Alanine [cytosol] + Sodium [cytosol]
   Genes: Ir9_Mm_00146

46. L arabinoase extracellular transport
   L-Arabinose [extracellular space] ⇌ L-Arabinose [cytosol]

47. L-arginine transport via ABC system, EC 3.6.3.21
   L-Arginine [extracellular space] + ATP [cytosol] + H2O [cytosol] → ADP [cytosol] + L-Arginine [cytosol] + H+ [cytosol] + Phosphate [cytosol]
   Genes: Ir9_Mm_00841 or Ir9_Mm_01096 or (Ir9_Mm_00840 and Ir9_Mm_00841 and Ir9_Mm_01149)

48. L arganine reversible transport via proton symport
   L-Arginine [extracellular space] + H+ [extracellular space] → L-Arginine [cytosol] + H+ [cytosol]
   Genes: Ir9_Mm_00207

49. L-asparagine transport via ABC system
   L-Asparagine [extracellular space] + ATP [cytosol] + H2O [cytosol] → ADP [cytosol] + L-Asparagine [cytosol] + H+ [cytosol] + Phosphate [cytosol]
   Genes: Ir9_Mm_00841

50. L-aspartate transport via ABC system, EC 3.6.3.21
   L-Aspartate [extracellular space] + ATP [cytosol] + H2O [cytosol] → ADP [cytosol] + L-Aspartate [cytosol] + H+ [cytosol] + Phosphate [cytosol]
   Genes: Ir9_Mm_00841

51. L-aspartate uptake via facillitated diffusion
   L-Aspartate [periplasm] ⇌ L-Aspartate [cytosol]

52. L-aspartate transport via ABC system (periplasm), EC 3.6.3.21
   L-Aspartate [periplasm] + ATP [cytosol] + H2O [cytosol] → ADP [cytosol] + L-Aspartate [cytosol] + H+ [cytosol] + Phosphate [cytosol]
   Genes: Ir9_Mm_00841

53. Aspartate transport via proton symport (2 H) (periplasm)
   L-Aspartate [periplasm] + 2 H+ [periplasm] → L-Aspartate [cytosol] + 2 H+ [cytosol]
   Genes: Ir9_Mm_01053

54. L-aspartate transport in via proton symport (periplasm)
   L-Aspartate [periplasm] + H+ [periplasm] → L-Aspartate [cytosol] + H+ [cytosol]
   Genes: Ir9_Mm_00414 or Ir9_Mm_01053

55. L aspartate reversible transport via proton symport
   L-Aspartate [extracellular space] + H+ [extracellular space] → L-Aspartate [cytosol] + H+ [cytosol]
   Genes: Ir9_Mm_00833

56. Release of biotin across the basolatral membrane
   Biotin [cytosol] ⇌ Biotin [extracellular space]

57. Butyrate transport via diffusion (extracellular to periplasm)
   Butyrate (n-C4:0) [extracellular space] ⇌ Butyrate (n-C4:0) [periplasm]
   Genes: Ir9_Mm_00902

58. Fatty-acid--CoA ligase (butanoate transport via vectoral Co-A coupling)
   ATP [cytosol] + Butyrate (n-C4:0) [periplasm] + CoA [cytosol] + H+ [periplasm] → AMP [cytosol] + Butanoyl-CoA [cytosol] + H+ [cytosol] + Diphosphate [cytosol]

59. Benzoate transport (diffusion)
   Benzoate [extracellular space] ⇌ Benzoate [cytosol]
   Genes: none (spontaneous)

60. Benzoate transport via diffusion (extracellular to periplasm)
   Benzoate [extracellular space] ⇌ Benzoate [periplasm]
   Genes: Ir9_Mm_00902

61. Benzoate transport in via proton symport (periplasm)
   Benzoate [periplasm] + H+ [periplasm] → Benzoate [cytosol] + H+ [cytosol]

62. CAt6
   Calcium [cytosol] + Sodium [extracellular space] ⇌ Calcium [extracellular space] + Sodium [cytosol]

63. Calcium (Ca+2) transport via diffusion (extracellular to periplasm), EC 3.6.3.8
   Calcium [extracellular space] ⇌ Calcium [periplasm]
   Genes: Ir9_Mm_00902

64. Cellulose synthase  UDP forming
   H2O [cytosol] + 4 UDPglucose [cytosol] → Cellulose (n=4 repeating units) [periplasm] + 4 H+ [cytosol] + 4 UDP [cytosol]

65. Cellulose export system
   Cellulose (n=4 repeating units) [periplasm] → Cellulose (n=4 repeating units) [extracellular space]

66. Choline transport via ABC system
   ATP [cytosol] + Choline [extracellular space] + H2O [cytosol] → ADP [cytosol] + Choline [cytosol] + H+ [cytosol] + Phosphate [cytosol]
   Genes: Ir9_Mm_01096

67. Choline transport via proton antiport (periplasm)
   Choline [cytosol] + H+ [periplasm] → Choline [periplasm] + H+ [cytosol]
   Genes: Ir9_Mm_00604

68. Choline transport via diffusion (extracellular to periplasm)
   Choline [extracellular space] ⇌ Choline [periplasm]

69. Chorismate transport inout via proton symport
   Chorismate [extracellular space] + H+ [extracellular space] → Chorismate [cytosol] + H+ [cytosol]

70. Chloride (Cl-1) transport via diffusion (extracellular to periplasm)
   Chloride [extracellular space] ⇌ Chloride [periplasm]
   Genes: Ir9_Mm_00902

71. CO2 transporter via diffusion
   CO2 [extracellular space] ⇌ CO2 [cytosol]
   Genes: none (spontaneous)

72. CO2 transport via diffusion (extracellular to periplasm)
   CO2 [extracellular space] ⇌ CO2 [periplasm]
   Genes: Ir9_Mm_00902 (can also be spontaneous)

73. CO2 transporter via diffusion (periplasm)
   CO2 [periplasm] ⇌ CO2 [cytosol]
   Genes: none (spontaneous)

74. Cobalt (Co+2) transport via diffusion (extracellular to periplasm)
   Co2+ [extracellular space] ⇌ Co2+ [periplasm]
   Genes: Ir9_Mm_00902

75. Cobalt transport in via permease (no H+)
   Co2+ [periplasm] → Co2+ [cytosol]
   Genes: Ir9_Mm_00925

76. Cobalt transport out via proton antiporter (periplasm)
   Co2+ [cytosol] + H+ [periplasm] + Potassium [periplasm] → Co2+ [periplasm] + H+ [cytosol] + Potassium [cytosol]
   Genes: Ir9_Mm_01144

77. Potassium transport out via proton antiport (periplasm)
   H+ [periplasm] + Potassium [cytosol] → H+ [cytosol] + Potassium [periplasm]
   Genes: Ir9_Mm_00979

78. Cadmium (Cd+2) transport out via proton antiport (periplasm)
   Cadmium [cytosol] + H+ [periplasm] + Potassium [periplasm] → Cadmium [periplasm] + H+ [cytosol] + Potassium [cytosol]
   Genes: Ir9_Mm_01144

79. Cadmium (Cd+2) transport via diffusion (extracellular to periplasm)
   Cadmium [extracellular space] ⇌ Cadmium [periplasm]
   Genes: Ir9_Mm_00902

80. Cadmium (+2) transport in via permease (no H+)
   Cadmium [periplasm] → Cadmium [cytosol]

81. Cadmium transport out via ABC system, EC 3.6.3.3, 3.6.3.46
   ATP [cytosol] + Cadmium [cytosol] + H2O [cytosol] → ADP [cytosol] + Cadmium [extracellular space] + H+ [cytosol] + Phosphate [cytosol]
   Genes: Ir9_Mm_00340

82. Cadminum transport out via antiport
   Cadmium [cytosol] + H+ [extracellular space] + Potassium [extracellular space] → Cadmium [extracellular space] + H+ [cytosol] + Potassium [cytosol]
   Genes: Ir9_Mm_01144

83. Copper  Cu2  transport out via proton antiport  periplasm
   Copper [cytosol] + H+ [periplasm] + Potassium [periplasm] → Copper [periplasm] + H+ [cytosol] + Potassium [cytosol]
   Genes: Ir9_Mm_01144

84. Copper (Cu+2) transport via diffusion (extracellular to periplasm)
   Copper [extracellular space] ⇌ Copper [periplasm]
   Genes: Ir9_Mm_00902

85. Copper transport via ABC system (periplasm), EC 3.6.3.4
   ATP [cytosol] + Copper [periplasm] + H2O [cytosol] → ADP [cytosol] + Copper [cytosol] + H+ [cytosol] + Phosphate [cytosol]
   Genes: Ir9_Mm_00340

86. Copper export via ATPase, EC 3.6.3.4
   ATP [cytosol] + Copper [cytosol] + H2O [cytosol] → ADP [cytosol] + Copper [extracellular space] + H+ [cytosol] + Phosphate [cytosol]
   Genes: Ir9_Mm_00339 or Ir9_Mm_00340

87. Cupper transport via ton system  extracellular
   Copper [extracellular space] + H+ [periplasm] → Copper [periplasm] + H+ [cytosol]
   Genes: Ir9_Mm_00865 and Ir9_Mm_00866

88. Copper transport via ABC system, EC 3.6.3.4
   ATP [cytosol] + Copper [extracellular space] + H2O [cytosol] → ADP [cytosol] + Copper [cytosol] + H+ [cytosol] + Phosphate [cytosol]
   Genes: Ir9_Mm_00339

89. Iron(II) transport out via antiport (periplasm)
   Fe2+ [cytosol] + H+ [periplasm] + Potassium [periplasm] → Fe2+ [periplasm] + H+ [cytosol] + Potassium [cytosol]
   Genes: Ir9_Mm_01144

90. Iron (II) transport via ABC system (GTP) (periplasm)
   Fe2+ [periplasm] + GTP [cytosol] + H2O [cytosol] → Fe2+ [cytosol] + GDP [cytosol] + H+ [cytosol] + Phosphate [cytosol]
   Genes: Ir9_Mm_00671

91. Iron (II) transport via ABC system (periplasm)
   ATP [cytosol] + Fe2+ [periplasm] + H2O [cytosol] → ADP [cytosol] + Fe2+ [cytosol] + H+ [cytosol] + Phosphate [cytosol]
   Genes: Ir9_Mm_01222

92. Iron (II) transport via diffusion (extracellular to periplasm)
   Fe2+ [extracellular space] ⇌ Fe2+ [periplasm]
   Genes: Ir9_Mm_00902

93. Potassium transport via diffusion (extracellular to periplasm)
   Potassium [extracellular space] ⇌ Potassium [periplasm]
   Genes: Ir9_Mm_00902

94. Nickel transport out via antiport (periplasm)
   H+ [periplasm] + Potassium [periplasm] + Nickel [cytosol] → H+ [cytosol] + Potassium [cytosol] + Nickel [periplasm]
   Genes: Ir9_Mm_01144

95. Nickel transport via diffusion (extracellular to periplasm)
   Nickel [extracellular space] ⇌ Nickel [periplasm]
   Genes: Ir9_Mm_00902

96. Nickel (+2) transport in via permease (no H+)
   Nickel [periplasm] → Nickel [cytosol]
   Genes: Ir9_Mm_00925

97. Zinc transport out via antiport (periplasm)
   H+ [periplasm] + Potassium [periplasm] + Zinc [cytosol] → H+ [cytosol] + Potassium [cytosol] + Zinc [periplasm]
   Genes: Ir9_Mm_01144

98. Zinc  Zn2  transport out via proton antiport  periplasmexternal
   H+ [periplasm] + Zinc [periplasm] → H+ [cytosol] + Zinc [extracellular space]
   Genes: Ir9_Mm_00210

99. Citrate transport in via Zn complex
   Citrate [extracellular space] + H+ [extracellular space] + Zinc [extracellular space] → Citrate [cytosol] + H+ [cytosol] + Zinc [cytosol]

100. Zinc transport out via antiport
   H+ [extracellular space] + Potassium [extracellular space] + Zinc [cytosol] → H+ [cytosol] + Potassium [cytosol] + Zinc [extracellular space]
   Genes: Ir9_Mm_01144

101. Zinc (Zn+2) transport via diffusion (extracellular to periplasm)
   Zinc [extracellular space] ⇌ Zinc [periplasm]
   Genes: Ir9_Mm_00902

102. Zinc  Zn2  transport out via proton antiport  cytosolexternal
   H+ [periplasm] + Zinc [cytosol] → H+ [cytosol] + Zinc [extracellular space]
   Genes: Ir9_Mm_00210

103. Co transport via diffusion (extracellular to periplasm)
   Carbon monoxide [extracellular space] ⇌ Carbon monoxide [periplasm]
   Genes: none (spontaneous)

104. Co transport via diffusion (periplasm to cytosol)
   Carbon monoxide [periplasm] ⇌ Carbon monoxide [cytosol]
   Genes: none (spontaneous)

105. Creatine transport via diffusion  extracellular to periplasm
   Creatine cytosol [extracellular space] ⇌ Creatine cytosol [periplasm]

106. Creatine transport via proton symport  reversible  periplasm
   Creatine cytosol [periplasm] + H+ [periplasm] → Creatine cytosol [cytosol] + H+ [cytosol]
   Genes: Ir9_Mm_00265

107. L-carnitine transport via diffusion (extracellular to periplasm)
   L-Carnitine [extracellular space] ⇌ L-Carnitine [periplasm]

108. L-carnitine outward transport (H+ antiport)
   L-Carnitine [periplasm] + H+ [periplasm] → L-Carnitine [cytosol] + H+ [cytosol]
   Genes: Ir9_Mm_00042 or Ir9_Mm_00265

109. L-carnitine/D-carnitine antiporter (periplasm)
   D-Carnitine [cytosol] + L-Carnitine [periplasm] → D-Carnitine [periplasm] + L-Carnitine [cytosol]

110. D-carnitine outward transport (H+ antiport)
   D-Carnitine [periplasm] + H+ [periplasm] → D-Carnitine [cytosol] + H+ [cytosol]
   Genes: Ir9_Mm_00042 or Ir9_Mm_00265

111. Crotonobetaine transport via ABC system (periplasm)
   ATP [cytosol] + Crotonobetaine [periplasm] + H2O [cytosol] → ADP [cytosol] + Crotonobetaine [cytosol] + H+ [cytosol] + Phosphate [cytosol]

112. Cronobetaine outward transport (H+ antiport)
   Crotonobetaine [periplasm] + H+ [periplasm] ⇌ Crotonobetaine [cytosol] + H+ [cytosol]
   Genes: Ir9_Mm_00042 or Ir9_Mm_00265

113. Cys Gly transport in via symport
   Cys Gly [extracellular space] + H+ [extracellular space] → Cys Gly [cytosol] + H+ [cytosol]

114. L-cysteine transport via ABC system, EC 3.6.3.21
   ATP [cytosol] + L-Cysteine [extracellular space] + H2O [cytosol] → ADP [cytosol] + L-Cysteine [cytosol] + H+ [cytosol] + Phosphate [cytosol]
   Genes: Ir9_Mm_00841

115. Cytochrome oxidase bd (ubiquinol-8: 2 protons)
   2 H+ [cytosol] + 0.5 O2 [cytosol] + Ubiquinol-8 [cytosol] → H2O [cytosol] + 2 H+ [extracellular space] + Ubiquinone-8 [cytosol]
   Genes: Ir9_Mm_00099 and Ir9_Mm_00100

116. Cytochrome oxidase bd (ubiquinol-8: 2 protons) (periplasm)
   2 H+ [cytosol] + 0.5 O2 [cytosol] + Ubiquinol-8 [cytosol] → H2O [cytosol] + 2 H+ [periplasm] + Ubiquinone-8 [cytosol]
   Genes: Ir9_Mm_00099 and Ir9_Mm_00100

117. Cytidine transport in via proton symport
   Cytidine [extracellular space] + H+ [extracellular space] → Cytidine [cytosol] + H+ [cytosol]
   Genes: Ir9_Mm_00850

118. Cytidine transport in via sodium symport
   Cytidine [extracellular space] + Sodium [extracellular space] → Cytidine [cytosol] + Sodium [cytosol]
   Genes: Ir9_Mm_00850

119. Major Facilitator(MFS) TCDB:2.A.1.14.6
   Chloride [extracellular space] ⇌ Chloride [cytosol]

120. Deoxyadenosine transport in via proton symport
   Deoxyadenosine [extracellular space] + H+ [extracellular space] → Deoxyadenosine [cytosol] + H+ [cytosol]
   Genes: Ir9_Mm_00850

121. D-alanine transport via proton symport
   D-Alanine [extracellular space] + H+ [extracellular space] → D-Alanine [cytosol] + H+ [cytosol]
   Genes: Ir9_Mm_00146

122. D-Alanine transport via diffusion (extracellular to periplasm)
   D-Alanine [extracellular space] ⇌ D-Alanine [periplasm]

123. D-alanine transport in via proton symport (periplasm)
   D-Alanine [periplasm] + H+ [periplasm] → D-Alanine [cytosol] + H+ [cytosol]

124. Deoxycytidine transport in via proton symport
   Deoxycytidine [extracellular space] + H+ [extracellular space] → Deoxycytidine [cytosol] + H+ [cytosol]
   Genes: Ir9_Mm_00850